PLCG1, phospholipase C, gamma 1 (Macaca mulatta)
================================================

Lipid-related gene in the LIPID MAPS Proteome Database (LMP014613). Gene ID 697069.

Alternate names: phospholipase C, gamma 1;
Map Location: chromosome:10